Reaction: NADH (MNXM10) + H(+) (MNXM1) + tetracosanal (MNXM83810) = tetracosan-1-ol (MNXM33010) + NAD(+) (MNXM8)
Mass and charge balanced.

The same reaction in each source database:
- ModelSEED: NAD + 1-tetracosanol = NADH + H+ + tetracosanal

Names: alcohol dehydrogenase [NAD(P)+]; ALCOHOL-DEHYDROGENASE-NADP+-RXN.c.metaexp.CPD-7874_CPD-7885_NAD_NADH; alcohol dehydrogenase [NAD(P)]; alcohol:NAD(P)+ oxidoreductase; aldehyde reductase (NADPH/NADH); retinal reductase; alcohol dehydrogenase [NAD(P)(+)]
EC numbers: 1.1.1.71 (alcohol dehydrogenase [NAD(P)(+)])
Source identifiers: ModelSEED rxn36136
MetaNetX MNXR181465
